Proposed bicyclic pathway for autotrophic CO2 fixation in C
l-Malyl-Coenzyme A Lyase/β-Methylmalyl-Coenzyme A Lyase from Chloroflexus aurantiacus, a Bifunctional Enzyme Involved in Autotrophic CO2 Fixation. Sylvia Herter, et al. J Bacteriol. 2002 Nov;184(21):5999-6006. PMC135395, F1

Proposed bicyclic pathway for autotrophic CO2 fixation in C. aurantiacus. (Left) 3-Hydroxypropionate cycle for CO2 fixation affording glyoxylate as first net CO2 fixation product. (Right) Proposed glyoxylate assimilation cycle. 1, acetyl-CoA carboxylase; 2, malonyl-CoA reductase; 3, propionyl-CoA synthase; 4, propionyl-CoA carboxylase; 5, epimerase; 6, methylmalonyl-CoA mutase; 7, citrate cycle enzymes (succinate dehydrogenase, fumarate hydratase); 8, succinyl-CoA:l-malate CoA transferase; 9, l-malyl-CoA lyase; 10, erythro-β-methylmalyl-CoA lyase; 11, postulated β-methylmalyl-CoA dehydratase; 12, postulated mesaconyl-CoA hydratase; 13, postulated citramalate activation by succinyl-CoA:l-citramalate CoA transferase; 14, postulated citramalyl-CoA lyase; 15, phosphoenolpyruvate carboxylase; 16, gluconeogenesis enzymes. erythro-β-methylmalyl-CoA, mesaconyl-CoA, and citramalate were identified as putative intermediates of the proposed glyoxylate assimilation cycle ().

Possible Homo sapiens genes, matched automatically to the figure's text: PAEP
